Curated chemical-gene interactions, Comparative Toxicogenomics Database (part 2 of 4)
Organism: Rattus norvegicus

- [bisphenol A co-treated with the compound] results in increased expression of TP53 protein (PMID 32810514)
- bisphenol A inhibits the reaction [the compound results in increased expression of TP53 protein] (PMID 32428650)
- [bisphenol B co-treated with bisphenol F co-treated with bisphenol S co-treated with the compound] results in increased expression of TP53 mRNA (PMID 39577800)
- naringin inhibits the reaction [[bisphenol A co-treated with the compound] results in increased expression of TP53 protein] (PMID 32810514)
- naringin inhibits the reaction [[the compound co-treated with bisphenol A] results in increased expression of TP53 protein] (PMID 32172062, 32428650)
- naringin inhibits the reaction [the compound results in increased expression of TP53 protein] (PMID 32172062, 32428650, 32810514)
- [the compound co-treated with bisphenol A] results in increased expression of TP53 protein (PMID 32172062, 32428650)
- [the compound co-treated with naringin] results in decreased expression of TP53 protein (PMID 32428650)
- the compound promotes the reaction [bisphenol A results in increased expression of TP53 protein] (PMID 32428650)
- thymoquinone inhibits the reaction [[bisphenol B co-treated with bisphenol F co-treated with bisphenol S co-treated with the compound] results in increased expression of TP53 mRNA] (PMID 39577800)
- thymoquinone inhibits the reaction [the compound results in increased expression of TP53 mRNA] (PMID 39577800)
- alpha-Linolenic Acid inhibits the reaction [[Cholesterol, Dietary co-treated with the compound] results in increased expression of VCAM1 mRNA] (PMID 29423081)
- alpha-Linolenic Acid inhibits the reaction [[Cholesterol, Dietary co-treated with the compound] results in increased expression of VCAM1 protein] (PMID 29423081)
- alpha-Linolenic Acid inhibits the reaction [Particulate Matter promotes the reaction [[Cholesterol, Dietary co-treated with the compound] results in increased expression of VCAM1 mRNA]] (PMID 29423081)
- alpha-Linolenic Acid inhibits the reaction [Particulate Matter promotes the reaction [[Cholesterol, Dietary co-treated with the compound] results in increased expression of VCAM1 protein]] (PMID 29423081)
- [Cholesterol, Dietary co-treated with the compound] results in increased expression of VCAM1 mRNA (PMID 29423081)
- [Cholesterol, Dietary co-treated with the compound] results in increased expression of VCAM1 protein (PMID 29423081)
- Particulate Matter inhibits the reaction [alpha-Linolenic Acid inhibits the reaction [[Cholesterol, Dietary co-treated with the compound] results in increased expression of VCAM1 protein]] (PMID 29423081)
- Particulate Matter promotes the reaction [[Cholesterol, Dietary co-treated with the compound] results in increased expression of VCAM1 mRNA] (PMID 29423081)
- Particulate Matter promotes the reaction [[Cholesterol, Dietary co-treated with the compound] results in increased expression of VCAM1 protein] (PMID 29423081)

Effects on cell and tissue processes:
- [bisphenol A co-treated with the compound] results in increased 5'-nucleotidase activity, in Brain (PMID 32810514)
- naringin inhibits the reaction [[bisphenol A co-treated with the compound] results in increased 5'-nucleotidase activity], in Brain (PMID 32810514)
- naringin inhibits the reaction [[the compound co-treated with bisphenol A] results in increased 5'-nucleotidase activity], in Eye (PMID 32172062)
- naringin inhibits the reaction [[[the compound co-treated with bisphenol A] results in increased positive regulation of hydrolase activity] which results in increased 5'-nucleotidase activity], in Penis (PMID 32428650)
- naringin inhibits the reaction [the compound results in increased 5'-nucleotidase activity], in Brain (PMID 32810514)
- naringin inhibits the reaction [the compound results in increased 5'-nucleotidase activity], in Eye (PMID 32172062)
- naringin inhibits the reaction [[the compound results in increased positive regulation of hydrolase activity] which results in increased 5'-nucleotidase activity], in Penis (PMID 32428650)
- [[the compound co-treated with bisphenol A co-treated with naringin] results in increased negative regulation of hydrolase activity] which results in decreased 5'-nucleotidase activity, in Penis (PMID 32428650)
- [the compound co-treated with bisphenol A] results in increased 5'-nucleotidase activity, in Eye (PMID 32172062)
- [[the compound co-treated with bisphenol A] results in increased positive regulation of hydrolase activity] which results in increased 5'-nucleotidase activity, in Penis (PMID 32428650)
- [[the compound co-treated with naringin] results in increased positive regulation of hydrolase activity] which results in increased 5'-nucleotidase activity, in Penis (PMID 32428650)
- the compound results in increased 5'-nucleotidase activity, in Brain (PMID 32810514)
- the compound results in increased 5'-nucleotidase activity, in Eye (PMID 32172062)
- [the compound results in increased positive regulation of hydrolase activity] which results in increased 5'-nucleotidase activity, in Penis (PMID 32428650)
- [bisphenol F co-treated with bisphenol S co-treated with bisphenol B co-treated with the compound] results in increased adenosine deaminase activity, in Corpus Striatum (PMID 39577800)
- [[bisphenol F co-treated with bisphenol S co-treated with bisphenol B co-treated with the compound] results in increased adenosine deaminase activity] which results in increased activity of ADA protein, in Corpus Striatum (PMID 39577800)
- [bisphenol F co-treated with bisphenol S co-treated with bisphenol B] promotes the reaction [the compound results in increased adenosine deaminase activity], in Corpus Striatum (PMID 39577800)
- [bisphenol F co-treated with bisphenol S co-treated with bisphenol B] promotes the reaction [[the compound results in increased adenosine deaminase activity] which results in increased activity of ADA protein], in Corpus Striatum (PMID 39577800)
- the compound results in increased adenosine deaminase activity, in Corpus Striatum (PMID 39577800)
- [the compound results in increased adenosine deaminase activity] which results in increased activity of ADA protein, in Corpus Striatum (PMID 39577800)
- thymoquinone inhibits the reaction [[[bisphenol F co-treated with bisphenol S co-treated with bisphenol B co-treated with the compound] results in increased adenosine deaminase activity] which results in increased activity of ADA protein], in Corpus Striatum (PMID 39577800)
- thymoquinone inhibits the reaction [[bisphenol F co-treated with bisphenol S co-treated with bisphenol B] promotes the reaction [[the compound results in increased adenosine deaminase activity] which results in increased activity of ADA protein]], in Corpus Striatum (PMID 39577800)
- thymoquinone inhibits the reaction [[the compound results in increased adenosine deaminase activity] which results in increased activity of ADA protein], in Corpus Striatum (PMID 39577800)
- [bisphenol A co-treated with the compound] results in increased ADP phosphatase activity, in Brain (PMID 32810514)
- naringin inhibits the reaction [[bisphenol A co-treated with the compound] results in increased ADP phosphatase activity], in Brain (PMID 32810514)
- naringin inhibits the reaction [[the compound co-treated with bisphenol A] results in increased ADP phosphatase activity], in Eye (PMID 32172062)
- naringin inhibits the reaction [[[the compound co-treated with bisphenol A] results in increased positive regulation of hydrolase activity] which results in increased ADP phosphatase activity], in Penis (PMID 32428650)
- naringin inhibits the reaction [the compound results in increased ADP phosphatase activity], in Brain (PMID 32810514)
- naringin inhibits the reaction [the compound results in increased ADP phosphatase activity], in Eye (PMID 32172062)
- naringin inhibits the reaction [[the compound results in increased positive regulation of hydrolase activity] which results in increased ADP phosphatase activity], in Penis (PMID 32428650)
- [[the compound co-treated with bisphenol A co-treated with naringin] results in increased negative regulation of hydrolase activity] which results in decreased ADP phosphatase activity, in Penis (PMID 32428650)
- [the compound co-treated with bisphenol A] results in increased ADP phosphatase activity, in Eye (PMID 32172062)
- [[the compound co-treated with bisphenol A] results in increased positive regulation of hydrolase activity] which results in increased ADP phosphatase activity, in Penis (PMID 32428650)
- [[the compound co-treated with naringin] results in increased negative regulation of hydrolase activity] which results in decreased ADP phosphatase activity, in Penis (PMID 32428650)
- the compound results in increased ADP phosphatase activity, in Brain (PMID 32810514)
- the compound results in increased ADP phosphatase activity, in Eye (PMID 32172062)
- [the compound results in increased positive regulation of hydrolase activity] which results in increased ADP phosphatase activity, in Penis (PMID 32428650)
- [bisphenol B co-treated with bisphenol F co-treated with bisphenol S co-treated with the compound] results in increased apoptotic process, in Corpus Striatum (PMID 39577800)
- [[bisphenol B co-treated with bisphenol F co-treated with bisphenol S co-treated with the compound] results in increased apoptotic process] which results in increased expression of TP53 protein, in Corpus Striatum (PMID 39577800)
- the compound results in increased apoptotic process, in Corpus Striatum (PMID 39577800)
- [the compound results in increased apoptotic process] which results in increased expression of TP53 protein, in Corpus Striatum (PMID 39577800)
- thymoquinone inhibits the reaction [[[bisphenol B co-treated with bisphenol F co-treated with bisphenol S co-treated with the compound] results in increased apoptotic process] which results in increased expression of TP53 protein], in Corpus Striatum (PMID 39577800)
- thymoquinone inhibits the reaction [[the compound results in increased apoptotic process] which results in increased expression of TP53 protein], in Corpus Striatum (PMID 39577800)
- naringin inhibits the reaction [[the compound co-treated with bisphenol A] results in increased arginase activity], in Eye (PMID 32172062)
- naringin inhibits the reaction [the compound results in increased arginase activity], in Eye (PMID 32172062)
- [the compound co-treated with bisphenol A] results in increased arginase activity, in Eye (PMID 32172062)
- the compound results in increased arginase activity, in Eye (PMID 32172062)
- [bisphenol B co-treated with bisphenol F co-treated with bisphenol S] promotes the reaction [the compound results in increased astrocyte activation], in Corpus Striatum (PMID 39577800)
- [[bisphenol B co-treated with bisphenol F co-treated with bisphenol S] promotes the reaction [the compound results in increased astrocyte activation]] which results in increased expression of GFAP protein, in Corpus Striatum (PMID 39577800)
- the compound results in increased astrocyte activation, in Corpus Striatum (PMID 39577800)
- [the compound results in increased astrocyte activation] which results in increased expression of GFAP protein, in Corpus Striatum (PMID 39577800)
- thymoquinone inhibits the reaction [[[bisphenol B co-treated with bisphenol F co-treated with bisphenol S] promotes the reaction [the compound results in increased astrocyte activation]] which results in increased expression of GFAP protein], in Corpus Striatum (PMID 39577800)
- thymoquinone inhibits the reaction [[the compound results in increased astrocyte activation] which results in increased expression of GFAP protein], in Corpus Striatum (PMID 39577800)
- the compound results in decreased ATP-dependent activity, in Cerebellum (PMID 32772714)
- the compound results in decreased ATP-dependent activity, in Cerebral Cortex (PMID 32772714)
- [bisphenol A co-treated with the compound] results in increased ATP hydrolysis activity, in Brain (PMID 32810514)
- naringin inhibits the reaction [[bisphenol A co-treated with the compound] results in increased ATP hydrolysis activity], in Brain (PMID 32810514)
- naringin inhibits the reaction [[the compound co-treated with bisphenol A] results in increased ATP hydrolysis activity], in Eye (PMID 32172062)
- naringin inhibits the reaction [the compound results in increased ATP hydrolysis activity], in Brain (PMID 32810514)
- naringin inhibits the reaction [the compound results in increased ATP hydrolysis activity], in Eye (PMID 32172062)
- [the compound co-treated with bisphenol A] results in increased ATP hydrolysis activity, in Eye (PMID 32172062)
- the compound results in increased ATP hydrolysis activity, in Brain (PMID 32810514)
- the compound results in increased ATP hydrolysis activity, in Eye (PMID 32172062)
- [bisphenol B co-treated with bisphenol F co-treated with bisphenol S co-treated with the compound] results in decreased cell population proliferation, in Corpus Striatum (PMID 39577800)
- [[bisphenol B co-treated with bisphenol F co-treated with bisphenol S co-treated with the compound] results in decreased cell population proliferation] which results in decreased expression of MKI67 protein, in Corpus Striatum (PMID 39577800)
- the compound results in decreased cell population proliferation, in Corpus Striatum (PMID 39577800)
- [the compound results in decreased cell population proliferation] which results in decreased expression of MKI67 protein, in Corpus Striatum (PMID 39577800)
- thymoquinone inhibits the reaction [[[bisphenol B co-treated with bisphenol F co-treated with bisphenol S co-treated with the compound] results in decreased cell population proliferation] which results in decreased expression of MKI67 protein], in Corpus Striatum (PMID 39577800)
- thymoquinone inhibits the reaction [[the compound results in decreased cell population proliferation] which results in decreased expression of MKI67 protein], in Corpus Striatum (PMID 39577800)
- the compound inhibits the reaction [lipopolysaccharide, E coli O55-B5 results in decreased cellular metabolic process], in Brain, Neuroglia, Cell Line, Transformed (PMID 30529211)
- the compound promotes the reaction [caryophyllene inhibits the reaction [lipopolysaccharide, E coli O55-B5 results in decreased cellular metabolic process]], in Brain, Neuroglia, Cell Line, Transformed (PMID 30529211)
- Arginine affects the reaction [the compound affects the reaction [[Raloxifene Hydrochloride affects cGMP metabolic process] which affects the abundance of Cyclic GMP]], in Aorta (PMID 28138957)
- the compound affects the reaction [[Raloxifene Hydrochloride affects cGMP metabolic process] which affects the abundance of Cyclic GMP], in Aorta (PMID 28138957)
- the compound promotes the reaction [1,3,5,6-tetrahydroxyxanthone results in decreased chloride ion homeostasis], in Urine (PMID 31377058)
- the compound promotes the reaction [[1,3,5,6-tetrahydroxyxanthone results in decreased chloride ion homeostasis] which results in increased abundance of Chlorine], in Urine (PMID 31377058)
- alpha-Linolenic Acid inhibits the reaction [[Cholesterol, Dietary co-treated with the compound] results in decreased cholesterol homeostasis], in Blood (PMID 29423081)
- alpha-Linolenic Acid inhibits the reaction [[[Cholesterol, Dietary co-treated with the compound] results in decreased cholesterol homeostasis] which results in increased abundance of Cholesterol], in Blood (PMID 29423081)
- [Cholesterol, Dietary co-treated with the compound] results in decreased cholesterol homeostasis, in Blood (PMID 29423081)
- [[Cholesterol, Dietary co-treated with the compound] results in decreased cholesterol homeostasis] which results in increased abundance of Cholesterol, in Blood (PMID 29423081)
- Particulate Matter promotes the reaction [[Cholesterol, Dietary co-treated with the compound] results in decreased cholesterol homeostasis], in Blood (PMID 29423081)
- Particulate Matter promotes the reaction [[[Cholesterol, Dietary co-treated with the compound] results in decreased cholesterol homeostasis] which results in increased abundance of Cholesterol], in Blood (PMID 29423081)
- the compound affects cholesterol metabolic process, in Serum (PMID 34797181)
- [the compound affects cholesterol metabolic process] which results in increased abundance of Cholesterol, in Serum (PMID 34797181)
- bisphenol A promotes the reaction [the compound results in increased collagen fibril organization], in Kidney (PMID 37718616)
- the compound results in increased collagen fibril organization, in Kidney (PMID 37718616)
- the compound results in decreased creatinine catabolic process, in Urine (PMID 34102242)
- terutroban inhibits the reaction [the compound results in decreased creatinine catabolic process], in Urine (PMID 34102242)
- the compound affects creatinine metabolic process, in Serum (PMID 34797181)
- [the compound affects creatinine metabolic process] which results in increased abundance of Creatinine, in Serum (PMID 34797181)
- [bisphenol F co-treated with bisphenol S co-treated with bisphenol B] promotes the reaction [the compound results in increased cyclic-nucleotide phosphodiesterase activity], in Corpus Striatum (PMID 39577800)
- the compound promotes the reaction [[bisphenol F co-treated with bisphenol S co-treated with bisphenol B] results in increased cyclic-nucleotide phosphodiesterase activity], in Corpus Striatum (PMID 39577800)
- the compound results in increased cyclic-nucleotide phosphodiesterase activity, in Corpus Striatum (PMID 39577800)
- thymoquinone inhibits the reaction [[bisphenol F co-treated with bisphenol S co-treated with bisphenol B] promotes the reaction [the compound results in increased cyclic-nucleotide phosphodiesterase activity]], in Corpus Striatum (PMID 39577800)
- thymoquinone inhibits the reaction [the compound promotes the reaction [[bisphenol F co-treated with bisphenol S co-treated with bisphenol B] results in increased cyclic-nucleotide phosphodiesterase activity]], in Corpus Striatum (PMID 39577800)
- thymoquinone inhibits the reaction [the compound results in increased cyclic-nucleotide phosphodiesterase activity], in Corpus Striatum (PMID 39577800)
- the compound inhibits the reaction [Arginine inhibits the reaction [[Indomethacin results in increased detection of oxidative stress] which results in decreased abundance of Glutathione]], in Gastric Mucosa (PMID 37483153)
- the compound inhibits the reaction [Arginine inhibits the reaction [[Indomethacin results in increased detection of oxidative stress] which results in increased abundance of Malondialdehyde]], in Gastric Mucosa (PMID 37483153)
- naringin inhibits the reaction [[[the compound co-treated with bisphenol A] results in increased positive regulation of peptidase activity] which results in increased dipeptidyl-peptidase activity], in Plasma (PMID 32428650)
- naringin inhibits the reaction [[the compound results in increased positive regulation of peptidase activity] which results in increased dipeptidyl-peptidase activity], in Plasma (PMID 32428650)
- [[the compound co-treated with bisphenol A co-treated with naringin] results in increased positive regulation of peptidase activity] which results in increased dipeptidyl-peptidase activity, in Plasma (PMID 32428650)
- [[the compound co-treated with bisphenol A] results in increased positive regulation of peptidase activity] which results in increased dipeptidyl-peptidase activity, in Plasma (PMID 32428650)
- [[the compound co-treated with naringin] results in increased positive regulation of peptidase activity] which results in increased dipeptidyl-peptidase activity, in Plasma (PMID 32428650)
- the compound promotes the reaction [[bisphenol A results in increased positive regulation of peptidase activity] which results in increased dipeptidyl-peptidase activity], in Plasma (PMID 32428650)
- [the compound results in increased positive regulation of peptidase activity] which results in increased dipeptidyl-peptidase activity, in Plasma (PMID 32428650)
- the compound promotes the reaction [cupric nitrilotriacetate results in increased DNA biosynthetic process], in Liver (PMID 36305384)
- the compound promotes the reaction [cupric nitrilotriacetate results in increased DNA biosynthetic process], in Kidney (PMID 36305384)
- Atrasentan inhibits the reaction [the compound results in decreased drinking behavior] (PMID 34102242)
- the compound results in decreased drinking behavior (PMID 34102242)
- terutroban inhibits the reaction [the compound results in decreased drinking behavior] (PMID 34102242)
- the compound affects erythrocyte homeostasis, in Erythrocytes (PMID 34797181)
- bisphenol A promotes the reaction [[the compound affects fatty acid metabolic process] which results in increased abundance of Fatty Acids, Nonesterified], in Kidney (PMID 37718616)
- the compound affects fatty acid metabolic process, in Kidney (PMID 37718616)
- the compound affects fatty acid metabolic process, in Plasma (PMID 34797181)
- [the compound affects fatty acid metabolic process] which results in increased abundance of Fatty Acids, in Plasma (PMID 34797181)
- [the compound affects fatty acid metabolic process] which results in increased abundance of Fatty Acids, Nonesterified, in Kidney (PMID 37718616)
- bisphenol A promotes the reaction [the compound results in increased glutathione catabolic process], in Liver (PMID 38029875)
- the compound results in increased glutathione catabolic process, in Liver (PMID 38029875)
- bisphenol A promotes the reaction [[the compound affects glutathione metabolic process] which results in decreased abundance of Glutathione], in Kidney (PMID 37718616)
- the compound affects glutathione metabolic process, in Kidney (PMID 37718616)
- the compound affects glutathione metabolic process, in Cerebral Cortex (PMID 32772714)
- the compound affects glutathione metabolic process, in Cerebellum (PMID 32772714)
- [the compound affects glutathione metabolic process] which results in decreased abundance of Glutathione, in Kidney (PMID 37718616)
- [the compound affects glutathione metabolic process] which results in decreased abundance of Glutathione, in Cerebral Cortex (PMID 32772714)
- [the compound affects glutathione metabolic process] which results in decreased abundance of Glutathione, in Cerebellum (PMID 32772714)
- the compound inhibits the reaction [caffeic acid inhibits the reaction [[Ethanol affects glutathione metabolic process] which results in decreased abundance of Glutathione]], in Stomach (PMID 33301711)
- the compound inhibits the reaction [[lipopolysaccharide, E coli O55-B5 affects glutathione metabolic process] which results in decreased abundance of Glutathione], in Brain, Neuroglia, Cell Line, Transformed (PMID 30529211)
- the compound promotes the reaction [caryophyllene inhibits the reaction [[lipopolysaccharide, E coli O55-B5 affects glutathione metabolic process] which results in decreased abundance of Glutathione]], in Brain, Neuroglia, Cell Line, Transformed (PMID 30529211)
- bisphenol A promotes the reaction [the compound results in decreased glutathione peroxidase activity], in Kidney (PMID 37718616)
- the compound results in decreased glutathione peroxidase activity, in Kidney (PMID 37718616)
- the compound promotes the reaction [Carbon Tetrachloride results in increased glutathione transferase activity], in Liver (PMID 27758841)

Compound: NG-Nitroarginine Methyl Ester (MeSH D019331)
